Organism: Chlorobaculum tepidum (strain ATCC 49652 / DSM 12025 / NBRC 103806 / TLS) (Chlorobium tepidum)

Member: 3-deoxy-manno-octulosonate cytidylyltransferase, gene kdsB (CT1830), UniProt Q8KBF7, EC 2.7.7.38
  3-deoxy-alpha-D-manno-oct-2-ulosonate + CTP = CMP-3-deoxy-beta-D-manno-octulosonate + diphosphate [RHEA:23448]
  Location: Cytoplasm
  Function: Activates KDO (a required 8-carbon sugar) for incorporation into bacterial lipopolysaccharide in Gram-negative bacteria.
  Evidence for the pathway: by sequence model

Pathway: lipopolysaccharide biosynthesis (bacterial outer membrane biogenesis) in Chlorobaculum tepidum (strain ATCC 49652 / DSM 12025 / NBRC 103806 / TLS) (Chlorobium tepidum).
